pirprofen
Rattus norvegicus, Comparative Toxicogenomics Database, MeSH C008924

Interactions in context:
- UGT2B1 protein results in increased glucuronidation of pirprofen (PMID 8302279)
